Disease: SEMD with joint laxity type
KEGG disease H01494
Category: Congenital malformation

Spondyloepimetaphyseal dysplasia with joint laxity type (SEMD-JL) is an autosomal recessive skeletal dysplasia that consists of type 1 (SEMDJL1, SEMD-JL Beighton type) and type 2 (SEMDJL2, SEMD-leptodactylic or Hall type). SEMDJL1 is caused by mutation in the B3GALT6 gene. The individuals with SEMDJL1 show the characteristic vertebral abnormalities, ligamentous laxity that result in spinal misalignment and progressive severe kyphoscoliosis, thoracic asymmetry, and respiratory compromise resulting in early death. The individuals with SEMDJL2 was identified mutations in KIF22 as the cause of this disease. Its characteristic manifestation includes short stature, midface hypoplasia, generalized ligamentous laxity causing mild kyphoscoliosis and progressive genu valgum.

Genes
(SEMDJL1) B3GALT6 (beta-1,3-galactosyltransferase 6)
(SEMDJL2) KIF22 (kinesin family member 22)
(SEMDJL3) EXOC6B (exocyst complex component 6B)

Pathways
Glycosaminoglycan biosynthesis - chondroitin sulfate / dermatan sulfate (hsa00532)
Glycosaminoglycan biosynthesis - heparan sulfate / heparin (hsa00534)

Networks
Glycosaminoglycan biosynthesis (nt06029)

Parent group
Spondyloepimetaphyseal dysplasia

Subgroups
SEMDJL-Beighton type
SEMDJL-Leptodactylic or Hall type

Classification
Human diseases in ICD-11 classification > 20 Developmental anomalies > Multiple developmental anomalies or syndromes > LD24  Syndromes with skeletal anomalies as a major feature
Pathway-based classification of diseases > Glycan/glycoprotein metabolism > nt06029  Glycosaminoglycan biosynthesis

Cross-references
ICD-11: LD24.3
MeSH: C562968
OMIM: 271640 603546 618395

References
Nakajima M et al. Mutations in B3GALT6, which encodes a glycosaminoglycan linker region enzyme, cause a spectrum of skeletal and connective tissue disorders. Am J Hum Genet 92:927-34 (2013) doi:10.1016/j.ajhg.2013.04.003
Nishimura G et al. Spondyloepimetaphyseal dysplasia with joint laxity leptodactylic form: clinical course and phenotypic variations in four patients. Am J Med Genet A 117A:147-53 (2003) doi:10.1002/ajmg.a.10927
Min BJ et al. Whole-exome sequencing identifies mutations of KIF22 in spondyloepimetaphyseal dysplasia with joint laxity, leptodactylic type. Am J Hum Genet 89:760-6 (2011) doi:10.1016/j.ajhg.2011.10.015
Campos-Xavier B et al. Confirmation of spondylo-epi-metaphyseal dysplasia with joint laxity, EXOC6B type. Am J Med Genet A 176:2934-2935 (2018) doi:10.1002/ajmg.a.40631
Girisha KM et al. A novel multiple joint dislocation syndrome associated with a homozygous nonsense variant in the EXOC6B gene. Eur J Hum Genet 24:1206-10 (2016) doi:10.1038/ejhg.2015.261
